SWI/SNF ATP-dependent chromatin remodeling complex, ACTL6A-ARID1B-SMARCA4 variant
Organism: Homo sapiens
Complex Portal accession: CPX-1206
Also called: mammalian SWI/SNF complex; BAF ATP-dependent chromatin remodeling complex; SWI/SNF ATP-dependent chromatin remodelling complex; SWI/SNF complex; SWItch/Sucrose Non-Fermentable complex; BAF complex; BRG1-associated factors complex; BRM-associated factors complex; mSWI/SNF complex; SWI/SNF-A complex

An ATP-dependent chromatin remodeling complex which is recruited to tissue- and lineage-specific promoters and enhancers of target genes and then alters chromatin structure. The precise process is undefined but the complex appears to reduce the superhelicity of the promoter region DNA around nucleosomes and may produce short DNA loops that are detached from the the nucleosomes, enabling access to the promoter region for a range of transcription factors and the pre-initiation complex (PIC). The complex also plays a role in double-strand break and nucleotide excision repair mechanisms and in the decatenation of newly replicated sister chromatids, a requirement for proper chromosome segregation during mitosis. Also targeted to chromatin by phosphatidylinositol-4,5-bisphosphate which promotes the complex binding to actin filaments. The complex additionally interacts with a range of nuclear receptors and the vitamin D receptor (VDR, P11473) via SMARCD subunits. Regulates cell differentiation in several lineages, such as T cells and myocytes, and specific variants exist in embryonic stem cells (esBAF) and neuronal progenitor cells (npBAF). Acts as transcriptional repressor of neuronal genes in non-neuronal cells by interacting with the REST repressor complex and histone deacetylases (HDACs). In this variant of the complex transcriptional activation is probably driven by the presence of the ARID1B subunit. Removes Polycomb repressive complex 1 and 2 (PRC1 & PRC2) resulting in promoter activation via deubiquitination of H2AK119 and demethylation of H3K27. Activates, among others, transcription of oestrogen-responsive genes, glucocorticoid receptor-dependent genes and genes activating the Notch-signalling pathway. The SWI/SNF complexes have been reported as consisting of 8 to 14 subunits. It is likely that the two ATPases, SMARCA2/BRM (CPX-1205) and SMARCA4/BRG1 (this complex) do not co-occur in the same complex. SMARCD1 (BAF60A) and SMARCD2 (BAF60B) also may not co-occur. The following proteins may be associated with SWI/SNF (BAF) complex variants, with one or more from each family present in any given complex: DPF2/BAF45D (Q92785), BRD9 (Q9H8M2), SS18 (Q15532), BCL11A (Q9H165), BCL11B (Q9C0K0), BCL7A (Q4VC05), BCL7B (Q9BQE9), BCL7C (Q8WUZ0). Mutations in several subunits affect tissue and developmental processes such as nervous system and cardiac development and maintenance of pluripotency resulting in tumorigenesis or the development of intellectual disorders.

Properties: MW approximately 2 MDa. May contain 2 instances of each subunit as calculated total MW for all subunits is approximately 1 MDa. While the complex is recruited to chromatin by lineage-specific transcription factors it also binds directly to the DNA via several of its subunits, such as ARID1B, SMARCB1 and SMARCE1. SMARCE1 also has DNA binding-bending activity.

Gene Ontology: regulation of G1/S transition of mitotic cell cycle (GO:2000045); positive regulation of double-strand break repair (GO:2000781); regulation of nucleotide-excision repair (GO:2000819); SWI/SNF complex (GO:0016514); chromatin remodeling (GO:0006338); double-stranded DNA binding (GO:0003690); ATPase activity (GO:0016887); chromatin (GO:0000785); regulation of mitotic metaphase/anaphase transition (GO:0030071); ATP binding (GO:0005524); DNA binding, bending (GO:0008301); phosphatidylinositol-4,5-bisphosphate binding (GO:0005546); positive regulation of cell differentiation (GO:0045597); positive regulation of T cell differentiation (GO:0045582); regulation of transcription from RNA polymerase II promoter (GO:0006357); regulation of G0 to G1 transition (GO:0070316); positive regulation of myoblast differentiation (GO:0045663); ATPase-dependent chromatin remodeler activity (GO:0140658)

Components:
1. ACTL6A (Actin-like protein 6A, UniProt O96019)
2. SMARCA4 (SWI/SNF-related matrix-associated actin-dependent regulator of chromatin subfamily A member 4, UniProt P51532)
3. ACTB (Actin, cytoplasmic 1, UniProt P60709)
4. SMARCB1 (SWI/SNF-related matrix-associated actin-dependent regulator of chromatin subfamily B member 1, UniProt Q12824)
5. SMARCD3 (SWI/SNF-related matrix-associated actin-dependent regulator of chromatin subfamily D member 3, UniProt Q6STE5)
6. ARID1B (AT-rich interactive domain-containing protein 1B, UniProt Q8NFD5)
7. SMARCC2 (SWI/SNF complex subunit SMARCC2, UniProt Q8TAQ2)
8. SMARCC1 (SWI/SNF complex subunit SMARCC1, UniProt Q92922)
9. SMARCD2 (SWI/SNF-related matrix-associated actin-dependent regulator of chromatin subfamily D member 2, UniProt Q92925)
10. SMARCE1 (SWI/SNF-related matrix-associated actin-dependent regulator of chromatin subfamily E member 1, UniProt Q969G3)
11. SMARCD1 (SWI/SNF-related matrix-associated actin-dependent regulator of chromatin subfamily D member 1, UniProt Q96GM5)

Disease: Coffin-Siris syndrome (CSS) [MONDO:0015452]: a rare congenital multi-systemic genetic disorder characterized by aplasia or hypoplasia of the distal phalanx or nail of the fifth digit, developmental delay, intellectual disability, coarse facial features, and other variable clinical manifestations.; Intellectual disability-sparse hair-brachydactyly syndrome [MONDO:0011053]: a very rare condition of unknown etiology consisting of short stature, hypotrichosis, brachydactyly with cone-shaped epiphyses, epilepsy and severe mental delay. After the initial delineation of this syndrome by Nicolaides and Baraitser in 1993, only five more patients were published in the literature up to now.; Cancer [MONDO:0004992]: a variety of mutations in several subunits can cause a wide range of cancers. Mutations in the BGM homologue BRG1 (P51532) are particularly linked to tumorigenesis.
EC: 3.6.4
PDB structures: 5gjk
Evidence: biological system reconstruction evidence based on inference from background scientific knowledge used in manual assertion (ECO:0005547)
References: PMID 11790558, PMID 18809673, PMID 23644491, PMID 11073988, PMID 9843504, PMID 28408647, PMID 10884406, PMID 9845365, PMID 12620226, PMID 28695822